MNXR131124: nitric oxide dioxygenase

Reaction: NADH (MNXM10) + H(+) (MNXM1) + cumene hydroperoxide (MNXM8468) = NAD(+) (MNXM8) + 2-phenylpropan-2-ol (MNXM9617) + H2O (WATER)
Mass and charge balanced.
Compounds:
- NADH (MNXM10; chebi:57945), C21H27N7O14P2, charge -2, SMILES NC(=O)C1=CN([C@@H]2O[C@H](COP(=O)([O-])OP(=O)([O-])OC[C@H]3O[C@@H](N4C=NC5=C4N=CN=C5N)[C@H](O)[C@@H]3O)[C@@H](O)[C@H]2O)C=CC1
- H(+) (MNXM1; mnx:PROTON), H, charge 1, SMILES [H+]
- cumene hydroperoxide (MNXM8468; chebi:78673), C9H12O2, charge 0, SMILES CC(C)(OO)C1=CC=CC=C1
- NAD(+) (MNXM8; chebi:57540), C21H26N7O14P2, charge -1, SMILES NC(=O)C1=CC=C[N+]([C@@H]2O[C@H](COP(=O)([O-])OP(=O)([O-])OC[C@H]3O[C@@H](N4C=NC5=C4N=CN=C5N)[C@H](O)[C@@H]3O)[C@@H](O)[C@H]2O)=C1
- 2-phenylpropan-2-ol (MNXM9617; chebi:131607), C9H12O, charge 0, SMILES CC(C)(O)C1=CC=CC=C1
- H2O (WATER; mnx:WATER), H2O, charge 0, SMILES [H]O[H]
EC numbers: 1.14.12.17 (nitric oxide dioxygenase)

The same reaction in each source database:
- SABIO-RK 12163: NADH + H+ + Cumene hydroperoxide = NAD+ + H2O + 2-Phenyl-2-propanol
